Regulation of CDH1 mRNA translation by microRNAs

Organism: Homo sapiens
Source: Reactome R-HSA-9764562

Part of: Regulation of CDH1 Expression and Function

Regulation of CDH1 mRNA translation by microRNAs has not been extensively characterized. So far, miR-9 (miR-9-1, miR-9-2, and miR-9-3) microRNAs (Ma et al. 2010; Liu et al. 2013; Drakaki et al. 2015; Nishioka et al. 2017), whose expression is regulated by MYC/MYCN (Ma et al. 2010; Liu et al. 2013; DA Silva Oliveira et al. 2017; Qin et al. 2022), and miR-10b (Ma et al. 2010; Zhang et al. 2015; Ma et al. 2017) were reported to directly regulate CDH1 mRNA translation by more than one study.
Other microRNAs implicated in the direct regulation of CDH1 microRNA expression by a single study include miR-23b (Wang et al. 2016), miR106a (Lin et al. 2020), miR-155 (Kline et al. 2020), and miR-503 (Zhao et al. 2017).
PMID: 28107581, 28476807, 26206264, 28393237, 27150436, 31889022, 20173740, 35122989, 28161325, 32714095, 23364919, 25875782

Steps in order:

Reaction 1: MYC,MYCN bind MIR9-3 gene locus
Genome-wide ChIP-on-chip experiments using the Kelly and SJ-NB-12 neuroblastoma cells, which express high levels of endogenous MYCN and MYC, respectively, due in both cases to gene amplification, showed that the endogenous MYCN and MYC proteins bound directly to a conserved CpG island region encompassing canonical MYC binding sites (CACGTG) in the MIR9-3 gene locus (Ma et al. 2010). Positive regulation of miR-9-3 expression by MYC was confirmed in human embryonic kidney cell line HEK293 (Liu et al. 2013). MYC was also shown to be enriched on the promoter of the MIR9-1 gene by ChIP in human fibroblast cell lines HFL-1 and MRC-5 and to stimulate miR-9-1 expression in both mouse and human (Qin et al. 2022).
Reaction: MYC,MYCN + MIR9-3,MIR9-1 gene -> MYC,MYCN:MIR9-3,MIR9-1 gene
Takes place in: nucleoplasm
Where:
  MYC,MYCN = any of MYC, MYCN
  MIR9-3,MIR9-1 gene = any of MIR9-3 gene, MIR9-1 gene (MIR9-2)
  MYC,MYCN:MIR9-3,MIR9-1 gene = complex of MYC,MYCN, MIR9-3,MIR9-1 gene
PMID: 20173740, 35122989, 23364919
Next: step 2, step 4

Reaction 2: miR-9 binds CDH1 mRNA
After miR-9 was computationally predicted to form a duplex with CDH1 (E-cadherin) mRNA 3'UTR (Ma et al. 2010; Liu et al. 2013; Drakaki et al. 2015; Nishioka et al. 2017), miR-9 was shown to reduce the activity of a luciferase reporter fused to the wild-type 3′ UTR of the CDH1 mRNA but not to a mutant 3′UTR carrying altered nucleotides in the miR-9 ‘seed-pairing’ recognition site.This implies that downregulation of CDH1 by miR-9 depends directly on a single cognate recognition site in the CDH1 mRNA 3′UTR (Ma et al. 2010; Liu et al. 2013; Drakaki et al. 2015). miR-9 expression and CDH1 downregulation are positively regulated by MYC and MYCN which stimulate transcription of miR-9 from the MIR9-3 gene locus (Ma et al. 2010, Liu et al. 2013, Qin et al. 2022).
Reaction: miR-9-5p RISC + CDH1 mRNA -> miR-9-5p RISC:CDH1 mRNA
Takes place in: cytosol
Activators (+): MYC,MYCN:MIR9-3,MIR9-1 gene [nucleoplasm] (active unit: MYC,MYCN)
Where:
  miR-9-5p RISC = any of miR-9-5p Endonucleolytic RISC, miR-9-5p Nonendonucleolytic RISC
  miR-9-5p Endonucleolytic RISC = complex of miR-9-5p Endonucleolytic Minimal RISC, TNRC6 (GW182), MOV10
  miR-9-5p Endonucleolytic Minimal RISC = complex of miR-9-5p, AGO2
  miR-9-5p = any of miR-9-1-5p (MIR9-1), miR-9-2-5p (MIR9-2), miR-9-3-5p (MIR9-3)
  TNRC6 (GW182) = any of TNRC6A, TNRC6B, TNRC6C
  miR-9-5p Nonendonucleolytic RISC = complex of TNRC6 (GW182), Argonaute1/3/4: miR-9-5p, MOV10
  Argonaute1/3/4: miR-9-5p = complex of miR-9-5p, Nonendonucleolytic Argonaute
  Nonendonucleolytic Argonaute = any of AGO1, AGO3, AGO4
  miR-9-5p RISC:CDH1 mRNA = complex of miR-9-5p RISC, CDH1 mRNA
PMID: 28107581, 26206264, 20173740, 35122989, 23364919
Follows, from another pathway: ARID1A and SWI/SNF complex stimulate CDH1 gene transcription (in Positive Regulation of CDH1 Gene Transcription); FOXA2 stimulates CDH1 gene transcription (in Positive Regulation of CDH1 Gene Transcription); FOXJ2 stimulates CDH1 gene transcription (in Positive Regulation of CDH1 Gene Transcription); KLF4 stimulates CDH1 gene transcription (in Positive Regulation of CDH1 Gene Transcription); KLF9 stimulates CDH1 gene transcription (in Positive Regulation of CDH1 Gene Transcription); RB1 and TFAP2A stimulate CDH1 gene transcription (in Positive Regulation of CDH1 Gene Transcription); SP1 stimulates CDH1 gene transcription (in Positive Regulation of CDH1 Gene Transcription); FOXQ1 represses CDH1 gene transcription (in Negative Regulation of CDH1 Gene Transcription)
Next: step 3

Reaction 3: miR-9 inhibits CDH1 mRNA translation
Ectopic expression of miR-9 in epithelial cell lines HMLE (Human Mammary Epithelial Cells) and SUM149 (human breast cancer cells) significantly reduces CDH1 (E-cadherin) protein levels and leads to upregulation of markers of epithelial-to-mesenchymal transition (EMT) (Ma et al. 2010). Inhibition of miR-9 expression by Antagomir-9 in HEK293 cells (Human Embryonic Kidney cells) leads to increase in CDH1 protein levels (Liu et al. 2013). CDH1 mRNA levels, determined by real-time RT-PCR, in hepatocellular carcinoma cell lines SNU-449 and HepG2 transfected with miR-9 are decreased and they increase when cells are transfected with anti-miR-9 (Drakaki et al. 2015). IL10 (Interleukin-10) negatively regulates miR-9 expression, leading to upregulation of CDH1 protein levels by immunoblotting (Nishioka et al. 2017). miR-9 was shown to reduce the activity of a luciferase reporter fused to the wild-type 3′ UTR of the CDH1 mRNA but not to a mutant 3′UTR carrying altered nucleotides in the miR-9 ‘seed-pairing’ recognition site. This implies that downregulation of CDH1 by miR-9 depends directly on a single cognate recognition site in the CDH1 mRNA 3′UTR (Ma et al. 2010; Liu et al. 2013; Drakaki et al. 2015).
Reaction: CDH1 mRNA [cytosol] -> CDH1(1-882) [endoplasmic reticulum membrane]
Negative regulators: miR-9-5p RISC:CDH1 mRNA [cytosol] (active unit: miR-9-5p RISC)
PMID: 28107581, 26206264, 20173740, 23364919
Follows, from another pathway: ARID1A and SWI/SNF complex stimulate CDH1 gene transcription (in Positive Regulation of CDH1 Gene Transcription); FOXA2 stimulates CDH1 gene transcription (in Positive Regulation of CDH1 Gene Transcription); FOXJ2 stimulates CDH1 gene transcription (in Positive Regulation of CDH1 Gene Transcription); KLF4 stimulates CDH1 gene transcription (in Positive Regulation of CDH1 Gene Transcription); KLF9 stimulates CDH1 gene transcription (in Positive Regulation of CDH1 Gene Transcription); RB1 and TFAP2A stimulate CDH1 gene transcription (in Positive Regulation of CDH1 Gene Transcription); SP1 stimulates CDH1 gene transcription (in Positive Regulation of CDH1 Gene Transcription); FOXQ1 represses CDH1 gene transcription (in Negative Regulation of CDH1 Gene Transcription)

Reaction 4: MYC,MYCN stimulate MIR9-3 gene transcription
MYC and MYCN positively regulate expression of miR-9 (Ma et al. 2010; Liu et al. 2013; DA Silva Oliveira et al. 2017). When MYC is ectopically expressed in human mammary epithelial cell line HMLE, increase in MYC expression level correlates with an increase in the level of mature miR-9. miR-9 can be generated by the processing of any of three primary transcripts encoded by three distinct genes, MIR9-1, MIR9-2, and MIR9-3. Among the three encoding genes, the transcription of miR-9-3 is upregulated most strongly by the MYC transcription factor. When an inducible MYCN-ER fusion protein is expressed in human neuroblastoma cell line SHEP, miR-9 expression level increases comparable to the increase in the expression of the miR-17-92 positive control, whose expression is known to be activated by MYCN through direct promoter binding. MYC binding at the MIR9-3 locus is associated with elevated H3K4me3 at the MIR9-3 locus, a marker of transcriptionally active chromatin binding. While a peak for MYC binding was also observed at MIR9-1 and MIR9-2 loci, these two regions exhibited low occupancy by H3K4me3 (a mark of activated chromatin) and relatively high occupancy by H3K27me3 (a mark of repressed chromatin). Hence, among the three miR-9-encoding genes, the transcription of mir-9-3 is the most responsive to transcriptional activation by MYC/MYCN. In a group of over twenty stage 4 neuroblastoma tumors, tumors with MYCN gene amplification showed more than twofold upregulation of miR-9 expression relative to tumors with no MYCN gene amplification (Ma et al. 2010). Induced overexpression of MYC in human embryonic kidney cell line HEK293 leads to upregulation of miR-9 (Liu et al. 2013). In gastric cancer, MYC amplification correlates with overexpression of miR-9 (DA Silva Oliveira et al. 2017). MYC was also shown to be enriched on the promoter of the MIR9-1 gene by ChIP in human fibroblast cell lines HFL-1 and MRC-5 and to stimulate miR-9-1 expression in both mouse and human (Qin et al. 2022).
Reaction: MIR9-3,MIR9-1 gene [nucleoplasm] -> miR-9-3, miR-9-1 [cytosol]
Activators (+): MYC,MYCN:MIR9-3,MIR9-1 gene [nucleoplasm] (active unit: MYC,MYCN)
Where:
  miR-9-3, miR-9-1 = any of miR-9-3 (MIR9-3), miR-9-1 (MIR9-1)
PMID: 28476807, 20173740, 35122989, 23364919

Reaction 5: miR-10b binds CDH1 mRNA
A single miR-10b target site was computationally predicted in the CDH1 mRNA 3′-UTR and its direct targeting was demonstrated by a luciferase assay in which a wild-type or a mutant CDH1 mRNA 3'UTR was fused to the luciferase gene (Zhang et al. 2015) and a luciferase assay in which a wild-type miR-10b or a mutant miR-10b was used (Ma et al. 2017).
Reaction: miR-10b-5p RISC + CDH1 mRNA -> miR-10b-5p RISC:CDH1 mRNA
Takes place in: cytosol
Where:
  miR-10b-5p RISC = any of miR-10b-5p Endonucleolytic RISC, miR-10b-5p Nonendonucleolytic RISC
  miR-10b-5p Endonucleolytic RISC = complex of TNRC6 (GW182), MOV10, miR-10b-5p Endonucleolytic Minimal RISC
  miR-10b-5p Endonucleolytic Minimal RISC = complex of AGO2, miR-10b-5p (MIR10B)
  miR-10b-5p Nonendonucleolytic RISC = complex of TNRC6 (GW182), Argonaute1/3/4: miR-10b-5p, MOV10
  Argonaute1/3/4: miR-10b-5p = complex of Nonendonucleolytic Argonaute, miR-10b-5p (MIR10B)
  miR-10b-5p RISC:CDH1 mRNA = complex of miR-10b-5p RISC, CDH1 mRNA
PMID: 28393237, 25875782
Follows, from another pathway: ARID1A and SWI/SNF complex stimulate CDH1 gene transcription (in Positive Regulation of CDH1 Gene Transcription); FOXA2 stimulates CDH1 gene transcription (in Positive Regulation of CDH1 Gene Transcription); FOXJ2 stimulates CDH1 gene transcription (in Positive Regulation of CDH1 Gene Transcription); KLF4 stimulates CDH1 gene transcription (in Positive Regulation of CDH1 Gene Transcription); KLF9 stimulates CDH1 gene transcription (in Positive Regulation of CDH1 Gene Transcription); RB1 and TFAP2A stimulate CDH1 gene transcription (in Positive Regulation of CDH1 Gene Transcription); SP1 stimulates CDH1 gene transcription (in Positive Regulation of CDH1 Gene Transcription); FOXQ1 represses CDH1 gene transcription (in Negative Regulation of CDH1 Gene Transcription)
Next: step 6

Reaction 6: miR-10b inhibits CDH1 mRNA translation
Direct downregulation of CDH1 by microRNA miR-10b was demonstrated by a luciferase assay in which a wild-type or a mutant CDH1 mRNA 3'UTR was fused to the luciferase gene (Zhang et al. 2015) and a luciferase assay in which a wild-type miR-10b or a mutant miR-10b was used (Ma et al. 2017). In the hepatocellular carcinoma cell line Hep-2 transfected with a miR-10b expression vector, CDH1 was downregulated at both mRNA and protein levels (Zhang et al. 2015). Transfection of the human glioma cell line U251 with a vector expressing miR-10b resulted in downregulation of CDH1 mRNA, while the transfection of antagomiR-10b led to upregulation of CDH1 mRNA (Ma et al. 2017). In human mammary epithelial cell line HMLE and the breast cancer cell line SUM149, miR-10b was found to not have a significant effect on CDH1 protein level (Ma et al. 2010).
Reaction: CDH1 mRNA [cytosol] -> CDH1(1-882) [endoplasmic reticulum membrane]
Negative regulators: miR-10b-5p RISC:CDH1 mRNA [cytosol] (active unit: miR-10b-5p RISC)
PMID: 28393237, 20173740, 25875782
Follows, from another pathway: ARID1A and SWI/SNF complex stimulate CDH1 gene transcription (in Positive Regulation of CDH1 Gene Transcription); FOXA2 stimulates CDH1 gene transcription (in Positive Regulation of CDH1 Gene Transcription); FOXJ2 stimulates CDH1 gene transcription (in Positive Regulation of CDH1 Gene Transcription); KLF4 stimulates CDH1 gene transcription (in Positive Regulation of CDH1 Gene Transcription); KLF9 stimulates CDH1 gene transcription (in Positive Regulation of CDH1 Gene Transcription); RB1 and TFAP2A stimulate CDH1 gene transcription (in Positive Regulation of CDH1 Gene Transcription); SP1 stimulates CDH1 gene transcription (in Positive Regulation of CDH1 Gene Transcription); FOXQ1 represses CDH1 gene transcription (in Negative Regulation of CDH1 Gene Transcription)

Genes (15): AGO1, AGO2, AGO3, AGO4, CDH1, MIR10B, MIR9-1, MIR9-2, MIR9-3, MOV10, MYC, MYCN, TNRC6A, TNRC6B, TNRC6C